MetaCyc pathway: rotenoid biosynthesis II

6 reactions in ModelSEED biochemistry, ordered through shared intermediates.

1. rxn21494 | RXN-11206.c | rot-2'-enonate => 2 H+ + Deguelin
2. rxn21495 | RXN-11207.c | Deguelin => Tephrosin
3. rxn25338 | RXN-9061.c | rot-2'-enonate => 2 H+ + Rotenone
4. rxn21496 | RXN-11208.c | Rotenone => 12a-Hydroxyrotenone
5. rxn43668 | unnamed reaction | H+ + Acceptor + rot-2'-enonate <=> Rotenone + Donor-H2
6. rxn46253 | unnamed reaction | H+ + Acceptor + rot-2'-enonate <=> Deguelin + Donor-H2

Classes: Rotenoid Biosynthesis; Isoflavonoid Biosynthesis; Flavonoid Biosynthesis; Phenylpropanoid Derivative Biosynthesis; Secondary Metabolite Biosynthesis